Compound: N-Carbamyl-L-glutamate
KEGG compound C05829
Also called: Carglumic acid

Properties
* Formula: C6H10N2O5
* Exact mass: 190.0590
* Mol weight: 190.15

Reactions
* L-Glutamate + Ammonia + CO2 <=> N-Carbamyl-L-glutamate + H2O (R00254, EC 3.5.1.87)
* Hydantoin-5-propionate + H2O <=> N-Carbamyl-L-glutamate (R04875)

Pathways
* Histidine metabolism (map00340)

Comment
* Same as: D07130

Cross-references
* CAS: 1188-38-1
* PubChem: 8123
* NIKKAJI: J2.088.972A
